USP42 (Homo sapiens): relations recorded in Comparative Toxicogenomics Database
This database curates links between chemicals and genes. Its gene-to-gene pairs are inferred by rule, often only because both genes are linked to the same chemical, so the cited papers may not show a direct effect.

USP42 has its expression controlled by INS [PMID 28628672]; NOG [PMID 27188386].
USP42 has its state changed by AQP7 [PMID 11972053, 32406909]; AQP9 [PMID 11972053, 19341753, 32406909]; AS3MT [PMID 28537708, 32406909]; CTSL [PMID 23968587, 32406909]; GSTO1 [PMID 16930657, 32406909]; PNP [PMID 12928150, 19248796, 32406909]; SLCO1B1 [PMID 16479312, 32406909].
USP42 is affected by 2-methylcholine [PMID 21179406]; 3-isobutyl-1-methyl-7H-xanthine [PMID 28628672]; 4,4'-sulfonyldiphenol [PMID 28628672]; FR900359 [PMID 37730182]; aristolochic acid A [PMID 33212167]; arsenite(3-) [PMID 32406909]; benzo[a]pyrene [PMID 27901495]; caffeine [PMID 35688186]; cisplatin [PMID 27594783]; copper(II) sulfate [PMID 19549813]; coumarin [PMID 35688186]; cyclosporin A [PMID 20106945, 25562108]; dexamethasone [PMID 28628672]; dorsomorphin [PMID 27188386]; doxorubicin [PMID 29803840]; formaldehyde [PMID 20655997]; indometacin [PMID 28628672]; paracetamol [PMID 21420995]; temozolomide [PMID 31758290]; torcetrapib [PMID 23228038]; trichostatin A [PMID 26272509, 27188386]; urethane [PMID 28818685]; valproic acid [PMID 23179753, 25979313, 26272509, 27188386, 28001369, 29154799].
USP42 is in a complex with G3BP1.